Transport systems of one family in the Transporter Classification Database (Putative transport proteins).

4 TMS protein of 243 aas
  Example: 4 TMS protein of Streptomyces griseus [Actinobacteria]
  Protein: G0PZK7 - Putative uncharacterized protein - Streptomyces griseus XylebKG-1 - 4 TMS

4 TMS protein of 233 aas
  Example: 4 TMS protein of Mycobacterium chubuense [Actinobacteria]
  Protein: I4BJ34 - Uncharacterized protein - Mycobacterium chubuense (strain NBB4) - 4 TMS

4 TMS protein of 221 aas
  Example: 4 TMS protein of Mycobacterium tuberculosis [Actinobacteria]
  Protein: D6FTB2 - Transmembrane protein - Mycobacterium tuberculosis K85 - 4 TMS

4 TMS protein of 196 aas
  Example: 4 TMS protein of Saccharothrix espanaensis [Actinobacteria]
  Protein: K0K9C7 - Putative membrane protein - Saccharothrix espanaensis (strain ATCC 51144 / DSM 44229 / JCM 9112 / NBRC 15066 / NRRL 15764) - 4 TMS

Uncharacterized protein of 154 aas and 4 TMSs
  Example: UP of Nakamurella multipartita [Actinobacteria]
  Protein: C8XBZ9 - Putative uncharacterized protein - Nakamurella multipartita (strain ATCC 700099 / DSM 44233 / JCM 9543 / Y-104) - 4 TMS

Uncharacterized protein of 227 aas and 4 TMSs
  Example: UP of Geodermatophilus obscurus [Actinobacteria]
  Protein: D2SA34 - Putative uncharacterized protein - Geodermatophilus obscurus (strain ATCC 25078 / DSM 43160 / JCM 3152 / G-20) - 4 TMS

Uncharacterized protein of 206 aas and 4 TMSs
  Example: UP of Corynebacterium halotolerans [Actinobacteria]
  Protein: M1P851 - Uncharacterized protein - Corynebacterium halotolerans YIM 70093 = DSM 44683 - 4 TMS

Uncharacterized protein of 210 aas and 4 TMSs
  Example: UP of Mycobacterium tuberculosis [Actiniobacteria]
  Protein: R4M6W3 - Uncharacterized protein - Mycobacterium tuberculosis str. Haarlem/NITR202 - 3 TMS

Uncharacterized protein of 242 aas and 4 TMSs
  Example: UP of Thermobispora bispora [Actinobaceria]
  Protein: D6YA04 - Uncharacterized protein - Thermobispora bispora (strain ATCC 19993 / DSM 43833 / CBS 139.67 / JCM 10125 / NBRC 14880 / R51) - 4 TMS

Uncharacterized protein of 195 aas and 4 TMSs
  Example: UP of Acidothermus cellulolyticus [Actinobacteria]
  Protein: A0LTS0 - Uncharacterized protein - Acidothermus cellulolyticus (strain ATCC 43068 / 11B) - 4 TMS

Uncharacterized protein of 238 aas and 4 TMSs
  Example: UP of Streptomyces coelicolor [Actinobacteria]
  Protein: Q9S2T0 - Putative membrane protein - Streptomyces coelicolor (strain ATCC BAA-471 / A3(2) / M145) - 4 TMS

Uncharacterized protein of 247 aas and 4 TMSs.
  Example: UP of Frankia alni [Actiniobacteria]
  Protein: Q0RNM3 - Uncharacterized protein - Frankia alni (strain ACN14a) - 4 TMS

The small 4-TMS protein of 131 aas
  Example: 4-TMS protein of Rhodopirellula baltica [Planctomycetes]
  Protein: Q7UY28 - Putative uncharacterized protein - Rhodopirellula baltica (strain SH1) - 4 TMS

YesL family protein of 211 aas and 5 TMSs in a 1 + 2 + 2 TMS arrangement. This protein, and therefore this family may belong to the MusI Superfamily of putative hydrolases.
  Example: YesL family protein of Kribbella sp. VKM Ac-2568
  Protein: WP_132288152.1 - YesL family protein - Kribbella sp. VKM Ac-2568 - 5 TMS

Uncharacterized protein of 154 aas and 4 TMSs
  Example: UP of Corynebacterium durum [Actinobacteria]
  Protein: L1MA46 - Uncharacterized protein - Corynebacterium durum F0235 - 4 TMS

Uncharacterized protein of 168 aas and 4 TMSs
  Example: UP of Saccharomonaspora cyanea [Actinobacteria]
  Protein: H5XK63 - Putative uncharacterized protein - Saccharomonospora cyanea NA-134 - 4 TMS

Uncharacterized protein of 153 aas and 4 TMSs
  Example: UP of Brevibacterium casei [Actinobacteria]
  Protein: K9AVH6 - Uncharacterized protein - Brevibacterium casei S18 - 4 TMS

Uncharacterized protein of 192 aas and 4 TMSs.
  Example: UP of Amycolatopsis jejuensis
  Protein: WP_051791803.1 - hypothetical protein - Amycolatopsis jejuensis - 4 TMS

Uncharacterized protein of 200 aas and 4 TMSs.
  Example: UP of Rhodococcus rhodochrous
  Protein: WP_059381363 - WP_059381363.1 hypothetical protein - Rhodococcus rhodochrous - 4 TMS

Uncharacterized protein of 234 aas and 3 or 4 TMSs.
  Example: UP of Mycobacterium europaeum
  Protein: CQD22424 - CQD22424.1 transmembrane protein - Mycobacterium europaeum - 3 TMS

Uncharacterized protein of 154 aas and 4 TMSs.
  Example: UP of Pseudonocardiaceae bacterium
  Protein: WP_120083180.1 - hypothetical protein - Pseudonocardiaceae bacterium YIM PH 21723 - 4 TMS

Uncharacterized protein of 152 aas and 4 TMSs.
  Example: UP of Nocardia ninae
  Protein: GEM42068 - GEM42068.1 hypothetical protein NN4_65870 - Nocardia ninae NBRC 108245 - 4 TMS

Uncharacterized protein of 156 aas and 4 TMSs
  Example: UP of Tetrasphaero australiensis
  Protein: WP_048700389 - WP_048700389.1 hypothetical protein - Tetrasphaera australiensis - 4 TMS

Uncharacterized protein of 140 aas and 4 TMSs
  Example: UP of Phycicoccus sp. CMS6Z-2
  Protein: WP_128367082 - WP_128367082.1 hypothetical protein - Phycicoccus sp. CMS6Z-2 - 4 TMS

Uncharacterized protein of 134 aas and 4 TMSs
  Example: UP of Nocardioides psychrotolerans
  Protein: WP_091112521 - WP_091112521.1 hypothetical protein - Nocardioides psychrotolerans - 4 TMS

Uncharacterized protein of 133 aas and 4 TMSs.
  Example: UP of Mobilicoccus massiliensis
  Protein: WP_040156019 - WP_040156019.1 hypothetical protein - Mobilicoccus massiliensis - 4 TMS

This is The Bacterial 4 TMS Putative DMT (B-4DMT) Family (TC 9.B.148).